Pathway figure: Nrf2-ARE and Wnt/Beta-catenin/GSK-3B intertwined signaling cascades
Paper: Nrf2/Wnt resilience orchestrates rejuvenation of glia-neuron dialogue in Parkinson's disease. Bianca Marchetti. Redox Biol. 2020 Sep;36:101664. PMC7395594, F2
Automatic matches of the figure's words to Homo sapiens gene names (unchecked): APC, KEAP1, MAF

Caption: The Nrf2-ARE and Wnt/β-catenin/GSK-3β intertwined signaling cascades. A. In normal conditions, Nrf2 is inactive (Nrf2-Off”) and resides in the cytoplasm bound to Keap1. In response to oxidative stress and inflammation, the modification of Keap1 cysteine residues leads to inhibition of Nrf2 ubiquitylation and stabilization of Nrf2, allowing Nrf2 to accumulate in the cytosol and then to translocate into the nucleus where it binds to a small Maf protein and activates transcription of genes containing antioxidant response elements (AREs) in their regulatory regions (Nrf2-On”) [, , ]. In addition to its interaction with Nrf2, Keap1 also binds Cullin 3 (Cul3), which forms a core E3 ubiquitin ligase complex through an association with Ring-box1 protein (Rbx1, also called Roc1) [, , ]. Besides Keap1-mediated regulation, two other E3 ubiquitin ligases have been found to regulate the protein level of Nrf2. Nrf2 is controlled by two distinct β-TrCP recognition motifs in its Neh6 domain, one of which can be modulated by glycogen synthase kinase 3β (GSK-3β) activity phosphorylating a group of Ser residues in the Neh6 domain of Nrf2 [81, 82, see text]. B. In Wnt/β-catenin pathway, Wnt signal activation is tightly controlled by a dynamic signaling complex, constituted by class Frizzled (Fzd) of the G-protein-coupled receptor (GPCRs) superfamily, the LDL receptor-related protein (LRP) 5/6 coreceptors and Dishevelled (Dvl) and Axin adapters []. In the absence of a Wnt ligand, (Wnt-off) the signaling cascade is inhibited. Cytoplasmic β-catenin is phosphorylated and degraded via proteasome mediated destruction, which is controlled by the “destruction complex”, consisting of GSK3β, casein kinase 1α (CK1α), the scaffold protein AXIN, and the tumor suppressor adenomatous polyposis coli (APC) []. As a result, the translocation into nucleus is inhibited. Interruption of Wnt/β-catenin signaling also occurs in the presence of the Dkk’ and secreted FZD-related proteins (sFRPs) families of Wnt-antagonists, or Wnt inhibitory protein, WIF. Conversely, Wnt ligand binding to Fzd receptors at the surface of target cells (Wnt-on) triggers a chain of events aimed at disrupting the degradation complex via Dvl phosphorylation []. Then β-catenin is separated from the destruction complex, resulting in its accumulation and stabilization in the cytoplasm. Subsequently, β-catenin is imported into the nucleus where it can interact with the TCF/LEF family of transcription factors and recruit transcriptional co-activators, p300 and/or CBP (CREB-binding protein), as well as other components to transcribe a panel of downstream target genes. Conditions that can direct to Nrf2/Wnt-On (Nrf2-activators, GSK-3-antagonists, Wnt1-agonists.) or to Nrf2/Wnt-/Off (PD gene mutations, ageing, inflammation, environmental toxins.) are indicated. Because GSK-3β crosstalk with both Nrf-ARE and canonical Wnt-signaling, inhibition of GSK-3β activity by molecular compounds and various enzymes represents a potential means to activate the anti-oxidant, anti-inflammatory, prosurvial, neuroprotective and neurogenic downstream Nrf2/Wnt gene cascades (for details, see the text).
